Possible Homo sapiens genes, matched automatically to the figure's text: MDM2, ATM, ATR, HERC2, NEURL4

Caption: Working model of the role of HERC2 in p53‐MDM2 loop regulation. The HERC2‐NEURL4 complex binds oligomerized p53 through the CPH domain of HERC2. The p53‐HERC2‐NEURL4 complex binds MDM2 and, in the basal state, MDM2 polyubiquitylates p53, thus marking it for proteasomal degradation. Upon DNA damage (such as bleomycin treatment), DNA damage‐sensing kinases phosphorylate MDM2 and HERC2 thus detaching MDM2 from the complex. Phosphorylated MDM2 is unstable, is autopolyubiquitylated, and later is degraded by proteasome as well. This situation also induces activation of p53, in terms of phosphorylation and acetylation, and, later, its translocation to the promoters of its targeted genes such as p21 or MDM2 itself the protein product of which can bind p53 and begin the regulatory loop again.
Paper: Regulation of the MDM2‐p53 pathway by the ubiquitin ligase HERC2. Jesús García‐Cano, et al. Mol Oncol. 2020 Jan;14(1):69-86. PMC6944118, F8
Pathway figure: Working model of the role of HERC2 in p53‐MDM2 loop regulation
